Regulon: Zur regulon
Species: Rhodobacterales bacterium HTCC2654
Database: RegPrecise 3
Biological process: Zinc homeostasis
Effector: Zinc ion, (Zn2+)
Regulator family: FUR
Regulator locus tag: RB2654_20873
Regulog: Zur - Rhodobacterales
Regulator type: Transcription factor
Regulation mode: repressor
Size: 4 genes in 2 operons
Method: comparative genomics reconstruction; positions are relative to the first gene's start codon

Regulated operons:
Operon zur-znuC-znuB
  Site: TATCTGTAATATCATAACGCATC at -35 (score 5.5)
  zur (RB2654_20873): Zinc uptake regulation protein Zur
  znuC (RB2654_20878): Zinc ABC transporter, ATP-binding protein ZnuC
  znuB (RB2654_20883): Zinc ABC transporter, inner membrane permease protein ZnuB
Operon znuA
  Site: GATGCGTTATGATATTACAGATA at -59 (score 5.2)
  znuA (RB2654_20868): Zinc ABC transporter, periplasmic-binding protein ZnuA
